cystathionine beta-synthase (CYS4, UniProt P32582)

Organism: Saccharomyces cerevisiae S288C
EC: 4.2.1.22

Reactions catalysed
Homocysteine + L-Serine => Water + L-Cystathionine